Label propagation defines signaling networks associated with recurrently mutated cancer genes.
Label propagation defines signaling networks associated with recurrently mutated cancer genes. Merve Cakir, et al. Sci Rep. 2019;9:9401. PMC6599034, F2

A variety of seed gene sets were used to test the workflow’s performance. In all three cases, edges belonging to different signaling events are color-coded and corresponding pathway names are listed next to the networks. (a) A set of genes belonging to four different pathways were randomly selected. The analysis filled in the missing parts of these pathways and additionally highlighted functionally related signaling events. Seed genes are color-coded based on the pathways to which they belong. (b) Genes from a “tamoxifen recurrence” signature were used as seed genes to create a subnetwork highlighting how this approach can be used to improve functional annotations of a given set of genes. Genes from the signature are shown in yellow. (c) Genes from a “glucocorticoid resistance” signature were used as seed genes to identify signaling pathways associated with the resistance phenotype. Genes from the signature are shown in yellow.

Possible Homo sapiens genes, matched automatically to the figure's text: POLL, MYC, APLF, TERT, SPEN, GAA, ATR, ATM, BARD1, CLOCK, FOXM1, CDH2, PLK1, MTOR, CP, GALM, STAR, AN, POLM, COMA
